Organism: Mycobacterium sp. (strain MCS)

Member: D-alanine--D-alanine ligase, gene ddl (Mmcs_1929), UniProt Q1BAP6, EC 6.3.2.4
  2 D-alanine + ATP = D-alanyl-D-alanine + ADP + phosphate + H(+) [RHEA:11224]
  Cofactors: Mg(2+), Mn(2+)
  Location: Cytoplasm
  Evidence for the pathway: by sequence model
Member: Phospho-N-acetylmuramoyl-pentapeptide-transferase, gene mraY (Mmcs_3259), UniProt Q1B6W8, EC 2.7.8.13
  UDP-N-acetyl-alpha-D-muramoyl-L-alanyl-gamma-D-glutamyl-meso-2,6-diaminopimeloyl-D-alanyl-D-alanine + di-trans,octa-cis-undecaprenyl phosphate = di-trans,octa-cis-undecaprenyl diphospho-N-acetyl-alpha-D-muramoyl-L-alanyl-D-glutamyl-meso-2,6-diaminopimeloyl-D-alanyl-D-alanine + UMP [RHEA:28386]
  Cofactors: Mg(2+)
  Location: Cell membrane; Multi-pass membrane protein
  Evidence for the pathway: by sequence model
Member: UDP-N-acetylenolpyruvoylglucosamine reductase, gene murB (Mmcs_0653), UniProt Q1BEB0, EC 1.3.1.98
  UDP-N-acetyl-alpha-D-muramate + NADP(+) = UDP-N-acetyl-3-O-(1-carboxyvinyl)-alpha-D-glucosamine + NADPH + H(+) [RHEA:12248]
  Cofactors: FAD
  Location: Cytoplasm
  Function: Cell wall formation.
  Evidence for the pathway: by sequence model
Member: UDP-N-acetylmuramate--L-alanine ligase, gene murC (Mmcs_3255), UniProt Q1B6X2, EC 6.3.2.8
  UDP-N-acetyl-alpha-D-muramate + L-alanine + ATP = UDP-N-acetyl-alpha-D-muramoyl-L-alanine + ADP + phosphate + H(+) [RHEA:23372]
  Location: Cytoplasm
  Function: Cell wall formation.
  Evidence for the pathway: by sequence model
Member: UDP-N-acetylglucosamine--N-acetylmuramyl-(pentapeptide) pyrophosphoryl-undecaprenol N-acetylglucosamine transferase, gene murG (Mmcs_3256), UniProt Q1B6X1, EC 2.4.1.227
  di-trans,octa-cis-undecaprenyl diphospho-N-acetyl-alpha-D-muramoyl-L-alanyl-D-glutamyl-meso-2,6-diaminopimeloyl-D-alanyl-D-alanine + UDP-N-acetyl-alpha-D-glucosamine = di-trans,octa-cis-undecaprenyl diphospho-[N-acetyl-alpha-D-glucosaminyl-(1->4)]-N-acetyl-alpha-D-muramoyl-L-alanyl-D-glutamyl-meso-2,6-diaminopimeloyl-D-alanyl-D-alanine + UDP + H(+) [RHEA:31227]
  Location: Cell membrane; Peripheral membrane protein; Cytoplasmic side
  Function: Cell wall formation. Catalyzes the transfer of a GlcNAc subunit on undecaprenyl-pyrophosphoryl-MurNAc-pentapeptide (lipid intermediate I) to form undecaprenyl-pyrophosphoryl-MurNAc-(pentapeptide)GlcNAc (lipid intermediate II).
  Evidence for the pathway: by sequence model

Pathway: peptidoglycan biosynthesis (cell wall biogenesis) in Mycobacterium sp. (strain MCS).
